inositol-tetrakisphosphate 1-kinase
EC 2.7.1.134
Class: Transferases > Transferring phosphorus-containing groups > Phosphotransferases with an alcohol group as acceptor
Systematic name: ATP:1D-myo-inositol-3,4,5,6-tetrakisphosphate 1-phosphotransferase
Also called: 1D-myo-inositol-tetrakisphosphate 1-kinase; inositol-trisphosphate 6-kinase; 1D-myo-inositol-trisphosphate 6-kinase; ATP:1D-myo-inositol-1,3,4-trisphosphate 6-phosphotransferase; inositol-trisphosphate 5-kinase; 1D-myo-inositol-trisphosphate 5-kinase; ATP:1D-myo-inositol-1,3,4-trisphosphate 5-phosphotransferase

[Reaction]
- ATP + 1D-myo-inositol 3,4,5,6-tetrakisphosphate = ADP + 1D-myo-inositol 1,3,4,5,6-pentakisphosphate

[Reactions in KEGG]
- ATP + 1D-myo-Inositol 3,4,5,6-tetrakisphosphate <=> ADP + 1D-myo-Inositol 1,3,4,5,6-pentakisphosphate (R03479)

[Substrates]
- ATP; 1D-myo-inositol 3,4,5,6-tetrakisphosphate

[Products]
- ADP; 1D-myo-inositol 1,3,4,5,6-pentakisphosphate

[Pathways]
- Inositol phosphate metabolism (map00562)
- Metabolic pathways (map01100)

[Comment]
- This enzyme also phosphorylates Ins(1,3,4)P3 on O-5 and O-6. The phosphotransfer from ATP to either inositol 1,3,4-trisphosphate or inositol 3,4,5,6-tetrakisphosphate appears to be freely reversible to the extent that the enzyme can act like an inositol polyphosphate phosphatase in the presence of ADP. It can also catalyse an isomerization between Ins(1,3,4,5)P4 and Ins(1,3,4,6)P4 in the presence of ADP. The enzymes from animals and plants also have the activity of EC 2.7.1.159, inositol-1,3,4-trisphosphate 5/6-kinase.

[Orthologs]
- inositol-1,3,4-trisphosphate 5/6-kinase / inositol-tetrakisphosphate 1-kinase (ITPK1, K00913): human ITPK1; Arabidopsis AT4G08170, AT4G33770, ITPK1

[History]
- EC 2.7.1.134 created 1990, (EC 2.7.1.133 created 1989, incorporated 2002, EC 2.7.1.139 created 1992, incorporated 2002), modified 2002

[References]
- Stephens LR et al. L-myo-inositol 1,4,5,6-tetrakisphosphate (3-hydroxy)kinase. Biochem J 249:283-92 (1988) PMID:2829850
- Balla T et al. Metabolism of inositol 1,3,4-trisphosphate to a new tetrakisphosphate isomer in angiotensin-stimulated adrenal glomerulosa cells. J Biol Chem 262:9952-5 (1987) PMID:3497156
- Shears SB et al. Metabolism of D-myo-inositol 1,3,4,5-tetrakisphosphate by rat liver, including the synthesis of a novel isomer of myo-inositol tetrakisphosphate. Biochem J 246:139-47 (1987) PMID:2823793
- Shears SB. The pathway of myo-inositol 1,3,4-trisphosphate phosphorylation in liver. Identification of myo-inositol 1,3,4-trisphosphate 6-kinase, myo-inositol 1,3,4-trisphosphate 5-kinase, and myo-inositol 1,3,4,6-tetrakisphosphate 5-kinase. J Biol Chem 264:19879-86 (1989) PMID:2584198
- Yang X and Shears SB. Multitasking in signal transduction by a promiscuous human Ins(3,4,5,6)P(4) 1-kinase/Ins(1,3,4)P(3) 5/6-kinase. Biochem J 351 Pt 3:551-5 (2000) PMID:11042108
- Ho MW et al. Regulation of Ins(3,4,5,6)P(4) signaling by a reversible kinase/phosphatase. Curr Biol 12:477-82 (2002) PMID:11909533
